3-Isopropylcatechol (cpd00746) in ModelSEED biochemistry

formula C9H12O2, charge 0, mass 152.0; SMILES CC(C)c1cccc(O)c1O; InChIKey XLZHGKDRKSKCAU-UHFFFAOYSA-N

Synonyms: 1,2-dihydroxy-3-isopropyl benzene; 3-(1-methylethyl)-1,2-benzenediol; 3-isopropyl-, 1,2-benzenediol, 3-(1-methylethyl)-; 3-isopropylbenzene-1,2-diol; 3-isopropylpyrocatechol; pyrocatechol

KEGG C01014; MetaCyc CPD-14151; ChEBI 28708

Formed in:
- NADH + O2 + H+ + 1-hydroxy-2-isopropylbenzene => H2O + NAD + 3-Isopropylcatechol (rxn23425, EC 1.14.13.-)
Consumed in:
- O2 + 3-Isopropylcatechol => H+ + 2-Hydroxy-6-oxo-7-methylocta-2,4-dienoate (rxn23427, EC 1.13.11.-)